Pathway: protein lipoylation via endogenous pathway
Organism: Escherichia coli O17:K52:H18 (strain UMN026 / ExPEC)

Class: Protein modification

Sub-pathway: protein N(6)-(lipoyl)lysine from octanoyl-[acyl-carrier-protein]
Step 1 of 2: Octanoyltransferase, gene lipB (ECUMN_0723), UniProt B7N9N6, EC 2.3.1.181
  octanoyl-[ACP] + L-lysyl-[protein] = N(6)-octanoyl-L-lysyl-[protein] + holo-[ACP] + H(+) [RHEA:17665]
  Location: Cytoplasm
  Function: Catalyzes the transfer of endogenously produced octanoic acid from octanoyl-acyl-carrier-protein onto the lipoyl domains of lipoate-dependent enzymes. Lipoyl-ACP can also act as a substrate although octanoyl-ACP is likely to be the physiological substrate.
  Evidence for the pathway: by sequence model
Step 2 of 2: Lipoyl synthase, gene lipA (ECUMN_0720), UniProt B7N9N3, EC 2.8.1.8
  [[Fe-S] cluster scaffold protein carrying a second [4Fe-4S](2+) cluster] + N(6)-octanoyl-L-lysyl-[protein] + 2 oxidized [2Fe-2S]-[ferredoxin] + 2 S-adenosyl-L-methionine + 4 H(+) = [[Fe-S] cluster scaffold protein] + N(6)-[(R)-dihydrolipoyl]-L-lysyl-[protein] + 4 Fe(3+) + 2 hydrogen sulfide + 2 5'-deoxyadenosine + 2 L-methionine + 2 reduced [2Fe-2S]-[ferredoxin] [RHEA:16585]
  Cofactors: [4Fe-4S] cluster
  Location: Cytoplasm
  Evidence for the pathway: by sequence model
